Relations of Homo sapiens PIK3R1 in Comparative Toxicogenomics Database, through Pathway Commons
Pathway Commons computed the links between genes from records about chemicals. Many just mean that two genes share a chemical or a treatment in the cited papers.

PIK3R1 catalyses a step that precedes the step catalysed by IL1B [PMID 28836394].
PIK3R1 changes the state of ATP5PF [PMID 15949477, 28836394]; BCL2 [PMID 17136320, 28836394]; BID [PMID 19464277, 23660334, 28836394]; CASP3 [PMID 19464277, 23660334, 26884717, 28836394]; IL2 [PMID 22429591, 28836394]; MMP2 [PMID 11929863, 17561096, 28836394]; PARP1 [PMID 24100277, 28836394]; PRNP [PMID 19697239, 28836394]; PTK2 [PMID 7510708, 7527052, 8634433, 10196194, 10807867, 16124896 and 7 more]; TP53 [PMID 17136320, 22886373, 28836394].
PIK3R1 controls consumption of ethanol [PMID 28836394].
PIK3R1 controls expression of CD36 [PMID 19640849]; HIF1A [PMID 19640849]; IL1A [PMID 28836394]; TNF [PMID 28836394].
PIK3R1 controls production of reactive oxygen species [PMID 28836394].
PIK3R1 has its expression controlled by INS [PMID 28628672]; MIR184 [PMID 35690295]; NOG [PMID 27188386]; PPARA [PMID 19710929].
PIK3R1 has its state changed by AGL [PMID 10430617, 24700805]; AHR [PMID 8738555, 10430617]; AQP7 [PMID 11972053, 32406909]; AQP9 [PMID 11972053, 19341753, 32406909]; AS3MT [PMID 28537708, 32406909]; CTSL [PMID 23968587, 32406909]; DEK [PMID 10430617, 28558019]; ESR1 [PMID 10430617, 31520823]; FAM66C [PMID 10430617, 34418280]; FGF21 [PMID 10430617, 15902306]; FGFR2 [PMID 11353842, 18469807, 31207222]; G3BP1 [PMID 10430617, 35945655]; GSTO1 [PMID 16930657, 32406909]; HNF1B [PMID 10430617, 32623698]; IGF1 [PMID 1375946, 1381348, 1718989, 7499247, 7513258, 8383963 and 30 more]; INS [PMID 1375946, 1381348, 1718989, 3511099, 7499247, 7513258 and 53 more]; KCND2 [PMID 10430617, 34418280]; KISS1 [PMID 32043704]; LPL [PMID 10430617, 20628023]; MEG3 [PMID 33895847]; MIR23B [PMID 10430617, 34418280]; NAT2 [PMID 10430617]; NR0B2 [PMID 10430617, 22062806]; NR1I2 [PMID 10430617, 24204015, 26616219]; NUPR1 [PMID 10430617, 16822955].
PIK3R1 has its state changed by PKM [PMID 10430617, 22574221]; PNP [PMID 12928150, 19248796, 32406909]; PON2 [PMID 10430617, 16185677]; PPARA [PMID 10430617, 20404010]; PPARG [PMID 10430617, 32623698]; RAB27A [PMID 34291859]; RAB27B [PMID 34291859]; RBP4 [PMID 10430617, 31228551]; RETN [PMID 10430617, 14671216]; RNASEL [PMID 10430617, 24651439]; SGK2 [PMID 10430617, 24204015]; SLC2A1 [PMID 10430617, 21265952, 23615963]; SLC5A1 [PMID 10430617, 23927891]; SLCO1B1 [PMID 16479312, 32406909]; TNF [PMID 7956951, 10430617, 20943792]; VEGFA; VIM [PMID 34291859]; XBP1 [PMID 36306618]; YWHAZ [PMID 7508938, 8223433, 9600074, 9632797, 10362354, 10430617 and 8 more].
PIK3R1 is affected by 2,2',4,4'-Tetrabromodiphenyl ether [PMID 31675489]; 2,3,7,8-tetrachlorodibenzodioxine [PMID 17101203, 18691609, 19770486, 20106945, 21215274, 21570461 and 3 more]; 2,4,6-tribromophenol [PMID 31675489]; 2,4-dibromophenyl 2,4,6-tribromophenyl ether [PMID 31675489]; 3,3',5,5'-tetrabromobisphenol A [PMID 31675489]; 3-isobutyl-1-methyl-7H-xanthine [PMID 28628672]; 3-methyladenine [PMID 32043704]; 3-methylcholanthrene [PMID 20348232]; ATP [PMID 17550345]; Arsenic [PMID 19945496]; Arsenic Trioxide [PMID 34042274]; Bisphenol A diglycidyl ether [PMID 21769449, 36181250]; CGP 52608 [PMID 28238834]; Copper [PMID 30911355]; Dasatinib [PMID 29266867]; Glucose [PMID 10430617]; Glyphosate [PMID 31295307]; LY294002 [PMID 30911355, 32044604, 33895847]; N(alpha)-methyl-L-tryptophan [PMID 31054353]; N-acetyl-L-cysteine [PMID 28836394]; Neferine [PMID 31207222]; Resveratrol [PMID 17550345, 18089832]; Rosiglitazone [PMID 10548525]; U0126 [PMID 30911355]; Vincristine [PMID 36181250].
PIK3R1 is affected by Vitamin E [PMID 19244175]; acetylsalicylic acid [PMID 20457246]; aflatoxin B1 [PMID 27153756]; all-trans-retinoic acid [PMID 16288212, 23830798, 33167477]; amphotericin B [PMID 28534445]; antimonite [PMID 32076005]; aristolochic acid A [PMID 33212167]; arsenite(3-) [PMID 32406909]; atazanavir sulfate [PMID 32152650]; atrazine [PMID 22378314]; benzo[a]pyrene [PMID 27901495]; benzo[a]pyrene diol epoxide I [PMID 28529061]; bexarotene [PMID 10548525]; bilirubin IXalpha [PMID 20196124]; bisphenol A [PMID 21890461, 22142692, 22576693, 25181051, 25594700, 26063408 and 7 more]; cadmium dichloride [PMID 33129824]; cannabidiol [PMID 32992648]; cantharidin [PMID 31945315]; carbamazepine [PMID 24752500]; celastrol [PMID 17010675]; chelator [PMID 30911355]; chenodeoxycholic acid [PMID 32152650]; chitosan [PMID 36706893]; cobalt dichloride [PMID 19320972]; cyclosporin A [PMID 19770486, 20106945, 23830897, 25562108, 32152650].
PIK3R1 is affected by deoxycholic acid [PMID 32152650]; desferrioxamine B [PMID 35690295]; dexamethasone [PMID 15576458, 20032058, 22733784, 25047013, 28292967, 28628672 and 2 more]; diclofenac [PMID 24752500]; dioxygen [PMID 19640849, 26476374, 32992648]; dorsomorphin [PMID 27188386]; doxorubicin [PMID 29803840]; endosulfan [PMID 32044604]; entinostat [PMID 26272509, 27188386]; folic acid [PMID 16361273]; fonofos [PMID 22847954]; formaldehyde [PMID 20655997, 23649840]; garcinol [PMID 16052481]; gedunin [PMID 17010675]; geldanamycin [PMID 26705709]; glycochenodeoxycholic acid [PMID 32152650]; glycocholic acid [PMID 32152650]; glycodeoxycholic acid [PMID 32152650]; hydrogen peroxide [PMID 32043704, 36114797]; imatinib methanesulfonate [PMID 19208803]; indometacin [PMID 28628672]; isoquercitrin [PMID 30597948]; ivermectin [PMID 32959892]; lead(0) [PMID 28903495]; melphalan [PMID 22363485].
PIK3R1 is affected by methylarsonous acid [PMID 19945496]; mono(2-ethylhexyl) phthalate [PMID 31228551]; nefazodone [PMID 32152650]; obeticholic acid [PMID 27939613]; organotin compound [PMID 32525019]; oxybenzone [PMID 36581016]; ozone [PMID 32992648]; p-Coumaric acid [PMID 34342938]; p-coumaric acid [PMID 34342938]; palmitoyl glycerol [PMID 37466199]; paracetamol [PMID 27761495]; parathion [PMID 22847954]; perfluorooctane-1-sulfonic acid [PMID 27153767]; perfluorooctanoic acid [PMID 36181250]; pirinixic acid [PMID 19710929]; procyanidin B1 [PMID 34342938]; quercetin [PMID 26311153]; quercitrin [PMID 25193878]; sirolimus [PMID 17908691]; taraxasterol [PMID 35128947]; terbufos [PMID 22847954]; tert-butyl hydroperoxide [PMID 15336504, 35690295]; testosterone [PMID 7508938, 8223433, 9600074, 9632797, 10362354, 10585289 and 7 more]; tetrathiomolybdate(2-) [PMID 37290678]; trichostatin A [PMID 24935251].
PIK3R1 is affected by tris(2-butoxyethyl) phosphate [PMID 29024780]; uranium atom [PMID 15672453]; urethane [PMID 28818685]; valproic acid [PMID 24935251]; wortmannin [PMID 19036708]; zoledronic acid [PMID 24714768].
PIK3R1 is in a complex with AHR; G3BP1; IRS1 [PMID 11604231, 11897402, 16621671, 17097148]; PIK3CA [PMID 10372961, 10508235, 11114738, 13678960, 14681455, 15689573 and 7 more]; PIK3CB [PMID 10372961, 10508235, 11114738, 13678960, 14681455, 15689573 and 7 more]; RORA.